Organism: Homo sapiens
Category: Metabolic

Description:
Metabolites of Nalmefene are predicted with biotransformer.

Proteins:
Cytochrome P450 3A4 (CYP3A4, P08684)

Compounds and other labels in the diagram:
Liver

References:
PMID 35536252

Pathway: Nalmefene Predicted Metabolism Pathway new (PW176099)